Ethinyl Estradiol
Cyprinus carpio, Comparative Toxicogenomics Database, MeSH D004997

Ethinyl Estradiol results in increased expression of mRNA:
- CAM, CEL, FN1B, GSTA.1, MAP1A, MCFD2, NPR2, RPL41, RPL6, RPS15, VANGL2, VTG2, VTG3, ZP2 (PMID 17912697)
- HSPD1 (PMID 16835292)

Ethinyl Estradiol results in decreased expression of mRNA:
- APOB, ELOVL2, ODAD4, SERPING1 (PMID 17912697)
- APOA1, APOA2, TFA (PMID 16835292)

Ethinyl Estradiol results in increased activity of protein:
- ESR1 (PMID 22000336)
- NR1I2 (PMID 28259787)

Ethinyl Estradiol results in decreased expression of protein:
- CYP1A (PMID 10787101)

Ethinyl Estradiol results in increased expression of protein:
- POR (PMID 10787101)

Effects on cell and tissue processes:
- Ethinyl Estradiol results in increased positive regulation of DNA-binding transcription factor activity, in HEK293 Cells (PMID 21721020)
- [Ethinyl Estradiol results in increased positive regulation of DNA-binding transcription factor activity] which results in increased positive regulation of intracellular estrogen receptor signaling pathway, in HEK293 Cells (PMID 21721020)
